Reactions and enzymes of one metabolic pathway
- pseudooxynicotine oxidase (EC 1.4.3.24): 4-(methylamino)-1-(pyridin-3-yl)butan-1-one + H2O + O2 = 4-oxo-4-(pyridin-3-yl)butanal + methylamine + H2O2
   note: natural substrates
   ids: MetaCyc RXN-13088; BRENDA BR50151
- no enzyme assigned: (S)-nicotine + H2O + oxidized electron carrier = reduced two electron carrier + (S)-nornicotine + formaldehyde
   note: natural substrates, generic
   ids: MetaCyc RXN66-101
- unspecific monooxygenase (EC 1.14.14.1) [Homo sapiens CYP1A1, CYP1A2, CYP1B1, CYP26C1, CYP2A7, CYP2A13, CYP2C8, CYP2C9, CYP2C18, CYP2C19, CYP2D7, CYP2E1; Mus musculus Cyp1a1, Cyp1a2, Cyp1b1, Cyp2c37, Cyp2c38, Cyp2c39, Cyp2c54, Cyp2c55, Cyp26c1, Cyp2a4, Cyp2a5, Cyp2a12; Arabidopsis thaliana CYP86A2, CYP86A4, CYP86A7, CYP86A8; Bacillus subtilis subsp. subtilis str. 168 cypB, cypD]: (S)-nicotine + reduced [NADPH-hemoprotein reductase] + dioxygen = 2'-hydroxynicotine + oxidized [NADPH-hemoprotein reductase] + H2O
   note: natural substrates, generic, protein
   ids: MetaCyc RXN66-146
-  (EC 1.14.19): (S)-nicotine + reduced [NADPH-hemoprotein reductase] + dioxygen = nicotine-Delta1'5'-iminium ion + oxidized [NADPH-hemoprotein reductase] + H2O
   note: natural substrates, generic, protein
   ids: MetaCyc RXN66-61
- flavin-containing monooxygenase (EC 1.14.13.8) [Homo sapiens FMO1, FMO3, FMO5; Mus musculus Fmo1, Fmo3, Fmo5]: (S)-nicotine + NADPH + dioxygen = trans-(S)-nicotine N1'-oxide + NADP+ + H2O
   note: natural substrates
   ids: MetaCyc RXN66-81
- glucuronosyltransferase (EC 2.4.1.17) [Homo sapiens UGT1A10, UGT1A1, UGT1A3, UGT1A4, UGT1A5, UGT1A6, UGT1A7, UGT1A8, UGT1A9, UGT2A1, UGT2A2, UGT2A3; Mus musculus Ugt1a1, Ugt1a2, Ugt1a6, Ugt1a7, Ugt1a9, Ugt2a1, Ugt2a2, Ugt2a3, Ugt2b17; Arabidopsis thaliana IPUT1]: UDP-alpha-D-glucuronate + (S)-nicotine = nicotine-glucuronide + UDP
   note: natural substrates
   ids: MetaCyc RXN66-83
- no enzyme assigned: (S)-nornicotine + H2O + oxidized electron carrier = norcotinine + reduced two electron carrier + H+
   note: natural substrates, generic
   ids: MetaCyc RXN66-103
-  (EC 1.1): 4-hydroxy-4-(3-pyridyl)-butanoate + oxidized electron carrier = 4-oxo-4-(3-pyridyl)-butanoate + reduced two electron carrier
   note: natural substrates, generic
   ids: MetaCyc RXN66-141
-  (EC 1.1): 4-(3-pyridyl)-butanoate + oxidized electron carrier = 4-(3-pyridyl)-3-butenoate + reduced two electron carrier
   note: natural substrates, generic
   ids: MetaCyc RXN66-144
- no enzyme assigned: 4-hydroxy-4-(3-pyridyl)-butanoate = 4-(3-pyridyl)-3-butenoate
   note: natural substrates
   ids: MetaCyc RXN66-142
- no enzyme assigned: 4-(3-pyridyl)-butanoate = 3-pyridylacetate
   note: natural substrates
   ids: MetaCyc RXN66-145
-  (EC 1.2.3): nicotine-Delta1'5'-iminium ion + dioxygen + H2O = H+ + cotinine + hydrogen peroxide
   note: natural substrates
   ids: MetaCyc RXN66-62
- 3-succinoylsemialdehyde-pyridine dehydrogenase (EC 1.2.1.83): 4-oxo-4-(pyridin-3-yl)butanal + NADP+ + H2O = 4-oxo-4-(pyridin-3-yl)butanoate + NADPH + H+
   note: natural substrates
   ids: MetaCyc RXN-13089; BRENDA BR50147
- no enzyme assigned: 2'-hydroxynicotine = pseudooxynicotine
   note: natural substrates
   ids: MetaCyc RXN66-147
- no enzyme assigned: norcotinine = 4-oxo-4-(3-pyridyl)-butanamide
   note: natural substrates
   ids: MetaCyc RXN66-104
- no enzyme assigned: 4-oxo-4-(3-pyridyl)-butanamide = 4-oxo-4-(3-pyridyl)-butanoate
   note: natural substrates
   ids: MetaCyc RXN66-105
Gene names in square brackets are Swiss-Prot proteins with that EC number.

Pathway: nicotine degradation IV (MetaCyc pathway; reactions matched in BKMS-react)